CENPX
Organism: Homo sapiens

Complexes listed under this subunit:
CENPX, ZWINT, CENPW, PMF1, CENPS, KNL1, CENPT, NSL1, MIS12, DSN1 [KEGG-MEDICUS]
CENP-T-W-S-X heterotetramer complex: CENPX, CENPW, CENPS, CENPT [CORUM, KEGG-MEDICUS; PMID 22304917]
CENPX, ITGB3BP, CENPW, CENPP, CENPU, CENPQ, CENPL, CENPS, CENPI, CENPT, CENPN, CENPK, CENPO, CENPH, CENPM [PDB; PDB:7r5s]
CENP-S-X complex: CENPX x4, CENPS x4 [CORUM, PDB, SPIKE; PMID 22304917; PDB:4dra, PDB:4ne5, PDB:4ne3, PDB:4e44, PDB:4ne6, PDB:4ne1, PDB:4ndy]
CCAN complex: CENPX, CENPC x2, ITGB3BP, CENPW, CENPP, CENPU, CENPQ, CENPL, CENPS, CENPI, CENPT, CENPN, CENPK, CENPO x2, CENPH, CENPM [ComplexPortal, PDB, SIGNOR; PMID 36085283, 18007590, 14755292, 18097444; PDB:7xhn, PDB:7xho, PDB:4NE3, PDB:4DRA]